EC 5.6.2.1: DNA topoisomerase (BRENDA) (part 9 of 16)
Reaction: ATP-independent breakage of single-stranded DNA, followed by passage and rejoining
Names used in Homo sapiens: Top1 [Jensen 2016, D'Alfonso 2016, Manzo 2018]; hTopoI [Hede 2007, Rockstroh 2007]; DNA topoisomerase [Bond 2006]; hTopo [Bond 2006]; TopIB [Koster 2007]; human topo I [Froehlich 2008]; Topoisomerase I (type IB topoisomerase) [Froehlich 2008]; topoisomerase 1 [Goswami 2008, Lee 2009]; top I [Beretta 2008, You 2009]; topoI [Hackbarth 2008, Ang 2016, Ranjan 2017, Chan 2018]; hTop1p [Losasso 2008, Chillemi 2008]; human DNA topoisomerase I [Losasso 2008]; human topoisomerase I [Chillemi 2008]; HsTop1 [Sirikantaramas 2008]; human Top1 [Sirikantaramas 2008]; DNA topoisomerase 1 [Lebedeva 2009]; topo 1 [Lee 2009, Xin 2017]; DNA topoisomerase IB [Fiorani 2009]; DNA topo I [Thapa 2011]; DNA Top IB [Arno 2013]; HssTopoI [Cortopassi 2014]; hTopI [Proszek 2013]; topoisomerase-I [Puc 2015]; Top1p [D'Alfonso 2016]

Protein in Escherichia coli: studied in [Gellert 1981, Sutcliffe 1989, Perry 2002, Mondragon 1999, Crisona 2006, Strahs 2006, Cheng 2009, Annamalai 2009, Narula 2011, Zhang 2011, Xu 2011, Terekhova 2013, Cheng 2014, Narula 2012, Ranjan 2017]; topA (P06612) [Feinberg 1999, Sorokin 2008, Tiwari 2016]; topB (P14294) [Changela 2007]; gene topA [Lu 2011, Liu 2011b, Terekhova 2012]
Reaction and mechanism in Escherichia coli: ATP-independent breakage of single-stranded DNA, followed by passage and rejoining (cleaves single-stranded DNA (ssDNA) via a 5' phosphotyrosine intermediate) [Changela 2007]; ATP-independent breakage of single-stranded DNA, followed by passage and rejoining (catalytic mechanism of DNA cleavage/religation and molecular basis for selectivity of a cytosine base at the -4 position. E9 acts as a general base in DNA cleavage, assisted by charge relay through D111 and H365) [Zhang 2011]; ATP-independent breakage of single-stranded DNA, followed by passage and rejoining (mechanism of DNA relaxation for type IA topoisomerases, overview) [Terekhova 2013]
Natural substrates and products in Escherichia coli: enzyme controls the topological state of DNA [Gellert 1981]; supercoiled DNA -> relaxed DNA (the enzyme relaxes the negative DNA supercoiling generated by RNA polymerase during transcription elongation) [Tiwari 2016]
Substrates and products in Escherichia coli: supercoiled DNA -> relaxed closed circular DNA (relaxation) [Gellert 1981, Sutcliffe 1989]; supercoiled DNA -> relaxed closed circular DNA (specific for negatively supercoiled DNA, no activity with positively supercoiled DNA) [Gellert 1981, Sutcliffe 1989]; negatively supercoiled DNA -> ? [Perry 2002]; enzyme changes conformation dramatically during the reaction cycle in order to accomplish these transformations. A 30000 Da fragment moves away from the rest of the protein to create an entrance into the central whole in the protein. This fragment can change conformation significantly. The fragment is composed of two domains, and while the domains themselves remain largely unchanged, their relative arrangement can change dramatically; products: (not stated) [Feinberg 1999]; substrate is negatively supercoiled DNA [Annamalai 2009]; the strictly conserved arginine residue proximal to the active site tyrosine of type IA topoisomerases is required for the relaxation of supercoiled DNA. DNA cleavage can still take place in the absence of Arg231 function if Mg2+ is present to enhance the interaction of the enzyme with the scissile phosphate, but DNA rejoining is inhibited in the absence of this conserved arginine, resulting in accumulation of the cleaved covalent intermediate and loss of relaxation activity. In addition to the divalent metal ions, the side chain of this arginine residue is required for the precise positioning of the phosphotyrosine linkage for nucleophilic attack by the 3'-OH end to result in DNA rejoining [Narula 2011]; the enzyme structure with bound DNA shows distinct conformational changes from the structure of the enzyme without bound DNA, overview. The portion of cleaved DNA 5' to the site of cleavage is anchored tightly with extensive noncovalent protein-DNA interactions. The portion of the oligonucleotide 5' to the cleavage site binds in a deep groove formed at the interface of domains I and III as well as within domain IV, in a similar orientation. Residues R195 and R321 are required for DNA cleavage [Zhang 2011]; negatively supercoiled plasmid pXXZ06 DNA -> ? [Xu 2011]; single-molecule DNA relaxation assay, the pauses of the enzyme are short and the relaxation runs are slow [Terekhova 2013]; topoisomerase I cleaves and rejoins one strand of double-stranded DNA to relax the negatively supercoiled DNA [Lu 2011]; relaxation and cleavage of pBR322 DNA, differences in the mechanism of these two related type IA topoisomerases, Topo I and Topo III, overview [Terekhova 2012]
Substrates and products in Escherichia coli: cleavage of 556 base single-stranded DNA substrate supercoiled pBAD/thio plasmid, and cleavage and religation of 59 base hairpin oligonucleotide substrates [Narula 2012]; supercoiled plasmid pBAD-GFPuv -> ? [Ranjan 2017]
Metals and ions in Escherichia coli: Mg2+ (required) [Gellert 1981, Sutcliffe 1989, Zhang 2011, Lu 2011, Cheng 2014, Terekhova 2012, Narula 2012]; Mg2+ [Cheng 2009, Sorokin 2008]; Mg2+ (required for DNA substrate relaxation, optimal at 2.5-7.5 mM) [Annamalai 2009]; Mg2+ (wild-type EcTOP1 does not require Mg2+ for DNA cleavage, but R321 mutants do) [Narula 2011]; Zn2+ (TopA is an iron and zinc binding protein, it contains a C-terminal zinc-binding region that is required for relaxation of the negatively supercoiled DNA. Whereas the zinc-bound TopA is fully active to relax the negatively supercoiled DNA, the iron-bound TopA has little or no enzyme activity) [Lu 2011]; topoisomerase I is able to bind both iron and zinc in the C-terminal region in vivo, unlike the zinc-bound topoisomerase I, the iron-bound enzyme fails to relax the negatively supercoiled DNA. YrdD, the homologue of the topoisomerase I C-terminal region, can also bind both iron and zinc in vivo [Cheng 2014]; Zn2+ (required. The zinc-bound YrdD has a strong binding affinity for single-stranded DNA and protects ssDNA from the DNase I digestion in vitro. Zinc-bound YrdD can protect ssDNA from the DNase I digestion) [Cheng 2014]; Zn2+ (contains Zn2+) [Tiwari 2016]
Activators (+) in Escherichia coli: nitrite (acidic nitrite enhanced the bactericidal effect of stabilized topoisomerase I cleavage complex) [Liu 2011b]
Inhibitors (-) in Escherichia coli: Fe2+ (competes with Zn2+. TopA is an iron and zinc binding protein. Whereas the zinc-bound TopA is fully active to relax the negatively supercoiled DNA, the iron-bound TopA has little or no enzyme activity. The C-terminal zinc-binding region, but not the N-terminal fragment, of TopA, is involved in the iron binding) [Lu 2011]; Fe2+ (the iron-bound enzyme fails to relax the negatively supercoiled DNA, the iron-bound YrdD has very little or no binding activity for single-stranded DNA. Iron-bound YrdD cannot protect ssDNA from the DNase I digestion) [Cheng 2014]; 2'-(4-(3,6,9,12,15,18-hexaoxahenicos-20-ynyloxy)phenyl)-6-(4-methylpiperazin-1-yl)-1H,3'H-2,5'-bibenzo[d]imidazole [Ranjan 2017]; 2'-[4-([6-[(but-3-yn-1-yl)oxy]hexyl]oxy)phenyl]-6-(4-methylpiperazin-1-yl)-1H,3'H-2,5'-bibenzimidazole [Ranjan 2017]; 2'-[4-[(but-3-yn-1-yl)oxy]phenyl]-6-(4-methylpiperazin-1-yl)-1H,3'H-2,5'-bibenzimidazole [Ranjan 2017]; 2'-[4-[(heptadec-16-yn-1-yl)oxy]phenyl]-6-(4-methylpiperazin-1-yl)-1H,3'H-2,5'-bibenzimidazole [Ranjan 2017]; 2'-[4-[(hex-5-yn-1-yl)oxy]phenyl]-6-(4-methylpiperazin-1-yl)-1H,3'H-2,5'-bibenzimidazole [Ranjan 2017]; 2-(4-((1-(2-azidoethyl)-1H-1,2,3-triazol-4-yl)methoxy)-phenyl)-6-(4-methylpiperazin-1-yl)-1H-benzo[d]imidazole [Ranjan 2017]; 2-(4-(2-(4-(4-ethynylphenyl)-1H-1,2,3-triazol-1-yl)ethoxy)-phenyl)-6-(4-methylpiperazin-1-yl)-1H-benzo[d]imidazole [Ranjan 2017]; 2-(4-ethoxyphenyl)-6-(4-methylpiperazin-1-yl)-1H-benzo[d]-imidazole [Ranjan 2017]; 2-(4-hydroxyphenyl)-6-(4-methylpiperazin-1-yl)-1H-benzo-[d]imidazole-4-carboxylic acid [Ranjan 2017]; 2-(4-[[1-(6-azidohexyl)-1H-1,2,3-triazol-4-yl]methoxy]phenyl)-6-(4-methylpiperazin-1-yl)-1H-benzimidazole [Ranjan 2017]; 2-[4-(2-azidoethoxy)phenyl]-6-(4-methylpiperazin-1-yl)-1H-benzimidazole [Ranjan 2017]; 3-(4-(6-(4-methylpiperazin-1-yl)-1H-benzo[d]imidazol-2-yl)-phenoxy)propan-1-amine [Ranjan 2017]; 4-(1H-benzo[d]imidazol-2-yl)phenol [Ranjan 2017]; 5-(4-methylpiperazin-1-yl)-2-(4-(6-(prop-2-ynyloxy)-hexyloxy)phenyl)-1H-benzo[d]imidazole [Ranjan 2017]; 6-(4-methylpiperazin-1-yl)-2'-(4-(10-(prop-2-ynyloxy)-decyloxy)phenyl)-1H,3'H-2,5'-bibenzo[d]imidazole [Ranjan 2017]; 6-(4-methylpiperazin-1-yl)-2'-(4-(12-(prop-2-ynyloxy)-dodecyloxy)phenyl)-1H,3'H-2,5'-bibenzo[d]imidazole [Ranjan 2017]; 6-(4-methylpiperazin-1-yl)-2'-(4-(6-(prop-2-ynyloxy)-hexyloxy)phenyl)-1H,3'H-2,5'-bibenzo[d]imidazole [Ranjan 2017]; 6-(4-methylpiperazin-1-yl)-2'-(4-(8-(prop-2-ynyloxy)-octyloxy)phenyl)-1H,3'H-2,5'-bibenzo[d]imidazole [Ranjan 2017]
Inhibitors (-) in Escherichia coli: 6-(4-methylpiperazin-1-yl)-2-(4-(2-(4-(oct-7-ynyl)-1H-1,2,3-triazol-1-yl)ethoxy)phenyl)-1H-benzo[d]imidazole [Ranjan 2017]; 6-(4-methylpiperazin-1-yl)-2-[4-[(prop-2-yn-1-yl)oxy]phenyl]-1H-benzimidazole [Ranjan 2017]; Hoechst 33258 [Ranjan 2017]; Hoechst 33342 [Ranjan 2017]; methyl 2-(4-Hydroxyphenyl)-6-(4-methylpiperazin-1-yl)-1H-benzo[d]imidazole-4-carboxylate [Ranjan 2017]; tert-butyl 3-(4-(6-(4-methylpiperazin-1-yl)-1H-benzo[d]-imidazol-2-yl)phenoxy)propylcarbamate [Ranjan 2017]
IC50 in Escherichia coli: 0.00247 mM for 2'-[4-[(heptadec-16-yn-1-yl)oxy]phenyl]-6-(4-methylpiperazin-1-yl)-1H,3'H-2,5'-bibenzimidazole (pH and temperature not specified in the publication) [Ranjan 2017]; 0.0028 mM for 6-(4-methylpiperazin-1-yl)-2'-(4-(8-(prop-2-ynyloxy)-octyloxy)phenyl)-1H,3'H-2,5'-bibenzo[d]imidazole (pH and temperature not specified in the publication) [Ranjan 2017]; 0.0032 mM for 6-(4-methylpiperazin-1-yl)-2'-(4-(6-(prop-2-ynyloxy)-hexyloxy)phenyl)-1H,3'H-2,5'-bibenzo[d]imidazole (pH and temperature not specified in the publication) [Ranjan 2017]; 0.004 mM for 6-(4-methylpiperazin-1-yl)-2'-(4-(12-(prop-2-ynyloxy)-dodecyloxy)phenyl)-1H,3'H-2,5'-bibenzo[d]imidazole (pH and temperature not specified in the publication) [Ranjan 2017]; 0.00457 mM for 2'-[4-[(hex-5-yn-1-yl)oxy]phenyl]-6-(4-methylpiperazin-1-yl)-1H,3'H-2,5'-bibenzimidazole (pH and temperature not specified in the publication) [Ranjan 2017]; 0.0055 mM for 2'-[4-[(but-3-yn-1-yl)oxy]phenyl]-6-(4-methylpiperazin-1-yl)-1H,3'H-2,5'-bibenzimidazole (pH and temperature not specified in the publication) [Ranjan 2017]; 0.00663 mM for 2'-[4-([6-[(but-3-yn-1-yl)oxy]hexyl]oxy)phenyl]-6-(4-methylpiperazin-1-yl)-1H,3'H-2,5'-bibenzimidazole (pH and temperature not specified in the publication) [Ranjan 2017]; 0.01224 mM for 6-(4-methylpiperazin-1-yl)-2'-(4-(10-(prop-2-ynyloxy)-decyloxy)phenyl)-1H,3'H-2,5'-bibenzo[d]imidazole (pH and temperature not specified in the publication) [Ranjan 2017]; 0.0195 mM for Hoechst 33258 (at pH 7.9 and 37°C) [Ranjan 2017]; 0.0215 mM for 2-(4-[[1-(6-azidohexyl)-1H-1,2,3-triazol-4-yl]methoxy]phenyl)-6-(4-methylpiperazin-1-yl)-1H-benzimidazole (pH and temperature not specified in the publication) [Ranjan 2017]; 0.02983 mM for Hoechst 33342 (at pH 7.9 and 37°C) [Ranjan 2017]; 0.05 mM for 2'-(4-(3,6,9,12,15,18-hexaoxahenicos-20-ynyloxy)phenyl)-6-(4-methylpiperazin-1-yl)-1H,3'H-2,5'-bibenzo[d]imidazole (IC50 above 0.05 mM, pH and temperature not specified in the publication) [Ranjan 2017]
KM in Escherichia coli: kinetics [Xu 2011]; 0.00000752 mM for negatively supercoiled plasmid pXXZ06 DNA (pH 7.9, 37°C) [Xu 2011]; dissociation constants obtained for binding of wild-type EcTOP1, R169A, R173A and Y177S mutant enzymes to 3'-labeled 59 base hairpin oligonucleotide substrates, Oligo C, Oligo A and Oligo G, overview [Narula 2012]
kcat in Escherichia coli: 0.02 s-1 for negatively supercoiled plasmid pXXZ06 DNA (pH 7.9, 37°C) [Xu 2011]
Specific activity in Escherichia coli: 31700 µmol/min/mg (purified enzyme, pH 7.9, 37°C) [Xu 2011]
Function in Escherichia coli: many antibacterial and anticancer drugs initiate cell killing by trapping the covalent complexes formed by topoisomerases [Zhang 2011]; evolution (type IA enzymes are ubiquitous. They are present in bacteria, archaea and eukarya. Although all type IA topoisomerases are related at the sequence, structure and mechanism levels, different type IA enzymes do not participate in the same cellular processes. For topoisomerase I in DNA relaxation reaction, the pauses are short and the relaxation runs are slow, while topoisomerase III behaves the opposite way: the the pauses are long and the relaxation runs are fast. The combination of these two general features results in topoisomerase I having a higher overall relaxation rate than topoisomerase III) [Terekhova 2013]; physiological function (topoisomerases are the enzymes responsible for maintaining the supercoiled state of DNA in the cell and also for many other DNA-topology-associated reactions. Type IA enzymes alter DNA topology by breaking one DNA strand and passing another strand or strands through the break) [Terekhova 2013]; TopA contains an N-terminal catalytic fragment and a C-terminal zinc-binding region that is required for relaxation of the negatively supercoiled DNA [Lu 2011]; evolution (Escherichia coli topoisomerase I belongs to type I subfamily DNA topoisomerases. YrdD, a homolog of the C-terminal zinc binding region of Escherichia coli topoisomerase I, is highly conserved among proteobacteria and enterobacteria) [Cheng 2014]; YrdD is a homologue of the C-terminal zinc binding region of Escherichia coli topoisomerase I. The enzyme contains an N-terminal catalytic fragment and a C-terminal zinc binding region. While the N-terminal fragment is sufficient for cleaving single-stranded DNA, the C-terminal region is required for relaxing the negatively supercoiled DNA and for interacting with RNA polymerase [Cheng 2014]; induction of mutant YpTOP1-D117N topoisomerase I in Escherichia coli strain BW117N with 0.002%-0.02% arabinose results in a 104-105fold decrease in viability due to the lethal stabilized covalent complex [Liu 2011b]; physiological function (bacterial topoisomerase I plays a major role in preventing excessive negative supercoiling of DNA and its function is actively involved in the SOS response to antibiotics and stress challenge. Cell killing initiated by the topoisomerase I cleavage complex is enhanced by antibiotics and the host response. During rapid transcription at gene loci induced by the stress response, movement of the RNA polymerase complex leads to increased negative supercoiling behind the complex. Topoisomerase I is needed to prevent hypernegative supercoiling and R-loop formation, which would otherwise inhibit the expression of the stress response genes. Topoisomerase I function is required for efficient transcriptional activation of the recA and dinD1 promoters during the Escherichia coli SOS response to trimethoprim and mitomycin C) [Liu 2011b]
Function in Escherichia coli: evolution (activity comparison of two related type IA topoisomerases, Topo I and Topo III: Topo I initiates relaxation sooner than Topo III. and for most substrates, the pauses between relaxation runs catalyzed by Topo I are spaced by only a few seconds, whereas Topo III paused for tens of seconds in between relaxation runs) [Terekhova 2012]; residues R169, R173 and Y177 work together to interact with a cytosine base at the -4 position to facilitate DNA cleavage. R169 and R173 interact with the cytosine base at the -4 position via hydrogen bonds while the phenol ring of Y177 wedges between the bases at the -4 and the -5 position [Narula 2012]
Expression in Escherichia coli: up-regulated (trimethoprim, mitomycin C, or acidified nitrite induce the enzyme) [Liu 2011b]
Localisation in Escherichia coli: nucleus [Narula 2011, Zhang 2011]
Variants in Escherichia coli: H365A (whereas wild type enzyme shows pH-dependent cleavage of oligonucleotides, cleavage by the mutant enzyme is pH-independent. Cleaves DNA with a slower rate than the wild-type enzyme, but can cleave more substrate overall, mutant enzyme has a lower DNA binding affinity than the wild-type enzyme, mutant shows a shift in maximal relaxation to above pH 8.5, mutant enzyme is less able than the wild type enzyme to relax negatively supercoiled DNA) [Perry 2002]; mutant shows a shift in maximal relaxation to above pH 8.5, mutant enzyme is less able than the wild type enzyme to relax negatively supercoiled DNA [Perry 2002]; comparison of wild-type Escherichia coli topoisomerase III with the Escherichia coli topoisomerase III (Y328F) mutant. Conformational differences: the ssDNA is not as deeply buried in the active site of the open complexes as it is in the topoisomerase IIIY328F+ ssDNA complex. EnzymeDNA interactions along the binding groove in the fully bound wild-type-DNA complex are analogous to those seen in the topoisomerase IIIY328F-DNA structure. Conformation resembles the one observed previously with a DNA-bound, catalytically inactive mutant of topoisomerase III where DNA binding realigns catalytic residues to form a functional active site [Changela 2007]; K13A (Investigation of the potential catalytic role of the serine and lysine residue conserved in the active site region of bacterial topoisomerase I Ser10 and Lys13 of Escherichia coli DNA topoisomerase I are mutated to alanines. 50-to 100fold reduction in relaxation activity, not affected in non-covalent DNA binding, mutations at Ser10 and Lys13 highly reduce the ability of topoisomerase I to support growth of the Escherichia coli cells, as expected from the loss of the relaxation activity. Ala13 is unable to make interactions with the acidic residues of the active site. Side chains of Ser10 and Lys13 are required for DNA cleavage activity, rates of cleavage are too low to be analyzed) [Strahs 2006]; K13R (Arg13 residue is a larger residue than lysine, and is unable to fit in the space assigned to Lys13. Reduced DNA binding affinity, possibly changing Ser10 to a threonine residue, and changing Lys13 to arginine allow retention of activity, relaxation activity assays show that introduction of a different side chain with similar functionality but different steric properties at these two positions result in even lower relaxation activitymutations at Ser10 and Lys13 highly reduce the ability of topoisomerase I to support growth of the Escherichia coli cells, as expected from the loss of the relaxation activity. Do not have severe changes in protein folding. Side chains of Ser10 and Lys13 are required for DNA cleavage activity, rates of cleavage are too low to be analyzed) [Strahs 2006]
Variants in Escherichia coli: S10A (Investigation of the potential catalytic role of the serine and lysine residue conserved in the active site region of bacterial topoisomerase I Ser10 and Lys13 of Escherichia coli DNA topoisomerase I are mutated to alanines. 5-to 10fold reduction in relaxation activity, not affected in non-covalent DNA binding, mutations at Ser10 and Lys13 highly reduce the ability of topoisomerase I to support growth of the Escherichia coli cells, as expected from the loss of the relaxation activity. Ala10 is unable to form a hydrogen bond with phosphate 8. Side chains of Ser10 and Lys13 are required for DNA cleavage activity, yield of the cleaved complex observed is 30fold lower than the wild-type enzyme at each enzyme: substrate ratio even after 60 min of incubation) [Strahs 2006]; S10T (Reduced DNA binding affinity, possibly changing Ser10 to a threonine residue, and changing Lys13 to arginine allow retention of activity, relaxation activity assays show that introduction of a different side chain with similar functionality but different steric properties at these two positions result in even lower relaxation activitymutations at Ser10 and Lys13 highly reduce the ability of topoisomerase I to support growth of the Escherichia coli cells, as expected from the loss of the relaxation activity. Thr10 forms a hydrogen bond with phosphate 8. Do not have severe changes in protein folding. Side chains of Ser10 and Lys13 are required for DNA cleavage activity, rates of cleavage are too low to be analyzed) [Strahs 2006]; D111N (EcTOP 67 kDa N-terminal fragment, site-directed mutagenesis) [Cheng 2009]; D113N (EcTOP, site-directed mutagenesis) [Cheng 2009]; G116S (EcTOP 67 kDa N-terminal fragment, site-directed mutagenesis) [Cheng 2009]; M320R (site-directed mutagenesis) [Sorokin 2008]; expression of His-tagged Yersinia pestis topoisomerase I mutants, that are deficiency in DNA rejoining, under the control of the BAD promoter in plasmid pYTOP in Escherichia coli strain JD5 and purification by nickel affinity chromatography leading to a lethal phenotype of the Escherichia coli cells, overview [Narula 2011]; R321F (site-directed mutagenesis, constants of oligonucleotide binding compared to the wild-type enzyme, the mutant shows reduced DNA cleavage and requirement for Mg2+) [Narula 2011]; R321K (site-directed mutagenesis, constants of oligonucleotide binding compared to the wild-type enzyme, the mutant shows reduced DNA cleavage and requirement for Mg2+) [Narula 2011]
Variants in Escherichia coli: R321L (site-directed mutagenesis, constants of oligonucleotide binding compared to the wild-type enzyme, the mutant shows reduced DNA cleavage and requirement for Mg2+) [Narula 2011]; Y319F (site-directed mutagenesis, constants of oligonucleotide binding compared to the wild-type enzyme) [Narula 2011]; D111N (site-directed mutagenesis, the mutant is trapped in complex with DNA, accumulation of the covalent complex of bacterial topoisomerase I is lethal. A full-length enzyme with this D111N mutation could not be expressed, but the N-terminal 67-kDa transesterification domain. Structure comparison of wild-type and D111N mutant enzymes, overview) [Zhang 2011]; preparation of YrdD protein, the homologue of the topoisomerase I C-terminal region, that contains only iron or zinc by expressing the protein in Escherichia coli cells grown in the M9 minimal media supplemented with either iron or zinc, respectively [Cheng 2014]; D117N (site-directed mutagenesis, induction of mutant YpTOP1-D117N topoisomerase by arabinose is similar in the absence or presence of trimethoprim) [Liu 2011b]; usage of isogenic topA+ strain RFM44526 to study the involvement of topoisomerase I function in the SOS response. To monitor the extent of cell killing from accumulation of the topoisomerase I cleavage complex, Escherichia coli strain BW117N with a mutant Yersinia pestis topoisomerase I, YpTOP1-D117N, gene under the control of the BAD promoter inserted into the chromosome36 is used [Liu 2011b]; dissociation constants obtained for binding of wild-type EcTOP1, R169A, R173A and Y177S mutant enzymes to 3'-labeled 59 base hairpin oligonucleotide substrates, Oligo C, Oligo A and Oligo G, overview [Narula 2012]; R169 (site-directed mutagenesis, the mutant shows reduced DNA cleavage and relaxation activity compared to the wild-type enzyme, the mutation to alanine changesd the selectivity of the enzyme for the base at the -4 position from a cytosine to an adenine) [Narula 2012]; R173A (site-directed mutagenesis, the mutant displays similar sequence selectivity as the wild-type enzyme, but weaker cleavage and relaxation activity) [Narula 2012]; Y177A (site-directed mutagenesis, inactive mutant) [Narula 2012]; Y177S (site-directed mutagenesis, inactive mutant) [Narula 2012]
Subunits in Escherichia coli: monomer (1 * 110000, denaturing PAGE) [Gellert 1981]; heterotetramer (silver staining, Western blotting, cross-linking of topo IV with glutaraldehyde in the absence of DNA. Southern blotting, cross-linking of Topo IV in the presence of DNA, composed of two molecules each of ParC and ParE, topo IV binds the gate segment and the transport segment of DNA. The Par E subunit dimerize prior to strand passage) [Crisona 2006]; other cross-linking reagents than glutaraldehyde tested. Western blot analysis of cross-linked topo IV bound to DNA. Model for topo IV tetramers bound to (-)- and (+)-SC DNA shown [Crisona 2006]; the enzyme structure with bound DNA shows distinct conformational changes from the structure of the enzyme without bound DNA, overview. The portion of cleaved DNA 5' to the site of cleavage is anchored tightly with extensive noncovalent protein-DNA interactions. The portion of the oligonucleotide 5' to the cleavage site binds in a deep groove formed at the interface of domains I and III as well as within domain IV, in a similar orientation. Structure comparison of wild-type and D111N mutant enzymes, overview [Zhang 2011]; TopA contains an N-terminal catalytic fragment and a C-terminal zinc-binding region that is required for relaxation of the negatively supercoiled DNA [Lu 2011]; the enzyme contains an N-terminal catalytic fragment of 67 kDa and a C-terminal zinc binding region of 30 kDa [Cheng 2014]
Molecular weight in Escherichia coli: 110000 Da (1 * 110000, denaturing PAGE) [Gellert 1981]; 97410 Da [Sutcliffe 1989]; 70000 Da (E monomer) [Crisona 2006]; 84000 Da (C monomer) [Crisona 2006]; 140000 Da (EE dimer) [Crisona 2006]; 154000 Da (CE dimer) [Crisona 2006]; 168000 Da (CC dimer) [Crisona 2006]; 97000 Da (SDSPAGE) [Strahs 2006]

References:
[Gellert 1981] Gellert, M. DNA topoisomerases (1981), Annu. Rev. Biochem., 50, 879-910.
[Sutcliffe 1989] Sutcliffe, J.A.; Gootz, T.D.; Barrett, J.F. Biochemical characteristics and physiological significance of major DNA topoisomerases (1989), Antimicrob. Agents Chemother., 33, 2027-2033.
[Perry 2002] Perry, K.; Mondragon, A. Biochemical characterization of an invariant histidine involved in Escherichia coli DNA topoisomerase I catalysis (2002), J. Biol. Chem., 277, 13237-13245.
[Feinberg 1999] Feinberg, H.; Lima, C.D.; Mondragon, A. Conformational changes in E. coli DNA topoisomerase I (1999), Nat. Struct. Biol., 6, 918-922.
[Mondragon 1999] Mondragon, A.; DiGate, R. The structure of Escherichia coli DNA topoisomerase III (1999), Structure, 7, 1373-1383.
[Crisona 2006] Crisona, N.J.; Cozzarelli, N.R. Alteration of Escherichia coli topoisomerase IV conformation upon enzyme binding to positively supercoiled DNA (2006), J. Biol. Chem., 281, 18927-18932.
[Hede 2007] Hede, M.S.; Petersen, R.L.; Froehlich, R.F.; Krueger, D.; Andersen, F.F.; Andersen, A.H.; Knudsen, B.R. Resolution of Holliday junction substrates by human topoisomerase I (2007), J. Mol. Biol., 365, 1076-1092.
[Changela 2007] Changela, A.; DiGate, R.J.; Mondragon, A. Structural studies of E. coli topoisomerase III-DNA complexes reveal a novel type IA topoisomerase-DNA conformational intermediate (2007), J. Mol. Biol., 368, 105-118.
[Bond 2006] Bond, A.; Reichert, Z.; Stivers, J.T. Novel and specific inhibitors of a poxvirus type I topoisomerase (2006), Mol. Pharmacol., 69, 547-557.
[Koster 2007] Koster, D.A.; Palle, K.; Bot, E.S.; Bjornsti, M.A.; Dekker, N.H. Antitumour drugs impede DNA uncoiling by topoisomerase I (2007), Nature, 448, 213-217.
[Strahs 2006] Strahs, D.; Zhu, C.X.; Cheng, B.; Chen, J.; Tse-Dinh, Y.C. Experimental and computational investigations of Ser10 and Lys13 in the binding and cleavage of DNA substrates by Escherichia coli DNA topoisomerase I (2006), Nucleic Acids Res., 34, 1785-1797.
[Rockstroh 2007] Rockstroh, A.; Kleinert, A.; Kramer, M.; Grosse, F.; Soe, K. Cellular stress triggers the human topoisomerase I damage response independently of DNA damage in a p53 controlled manner (2007), Oncogene, 26, 123-131.
[Froehlich 2008] Froehlich, R.F.; Juul, S.; Nielsen, M.B.; Vinther, M.; Veigaard, C.; Hede, M.S.; Andersen, F.F. Identification of a minimal functional linker in human topoisomerase I by domain swapping with Cre recombinase (2008), Biochemistry, 47, 7127-7136.
[Goswami 2008] Goswami, A.; Qiu, S.; Dexheimer, T.S.; Ranganathan, P.; Burikhanov, R.; Pommier, Y.; Rangnekar, V.M. Par-4 binds to topoisomerase 1 and attenuates its DNA relaxation activity (2008), Cancer Res., 68, 6190-6198.
[Beretta 2008] Beretta, G.L.; Perego, P.; Zunino, F. Targeting topoisomerase I: molecular mechanisms and cellular determinants of response to topoisomerase I inhibitors (2008), Expert Opin. Ther. Targets, 12, 1243-1256.
[Hackbarth 2008] Hackbarth, J.S.; Galvez-Peralta, M.; Dai, N.T.; Loegering, D.A.; Peterson, K.L.; Meng, X.W.; Karnitz, L.M.; Kaufmann, S.H. Mitotic phosphorylation stimulates DNA relaxation activity of human topoisomerase I (2008), J. Biol. Chem., 283, 16711-16722.
[Cheng 2009] Cheng, B.; Annamalai, T.; Sorokin, E.; Abrenica, M.; Aedo, S.; Tse-Dinh, Y.C. Asp-to-Asn substitution at the first position of the DxD TOPRIM motif of recombinant bacterial topoisomerase I is extremely lethal to E. coli (2009), J. Mol. Biol., 385, 558-567.
[Sorokin 2008] Sorokin, E.P.; Cheng, B.; Rathi, S.; Aedo, S.J.; Abrenica, M.V.; Tse-Dinh, Y.C. Inhibition of Mg2+ binding and DNA religation by bacterial topoisomerase I via introduction of an additional positive charge into the active site region (2008), Nucleic Acids Res., 36, 4788-4796.
[Losasso 2008] Losasso, C.; Cretaio, E.; Fiorani, P.; DAnnessa, I.; Chillemi, G.; Benedetti, P. A single mutation in the 729 residue modulates human DNA topoisomerase IB DNA binding and drug resistance (2008), Nucleic Acids Res., 36, 5635-5644.
[Chillemi 2008] Chillemi, G.; DAnnessa, I.; Fiorani, P.; Losasso, C.; Benedetti, P.; Desideri, A. Thr729 in human topoisomerase I modulates anti-cancer drug resistance by altering protein domain communications as suggested by molecular dynamics simulations (2008), Nucleic Acids Res., 36, 5645-5651.
[Sirikantaramas 2008] Sirikantaramas, S.; Yamazaki, M.; Saito, K. Mutations in topoisomerase I as a self-resistance mechanism coevolved with the production of the anticancer alkaloid camptothecin in plants (2008), Proc. Natl. Acad. Sci. USA, 105, 6782-6786.
[Lebedeva 2009] Lebedeva, N.A.; Rechkunova, N.I.; Agama, K.; Pommier, Y.; Lavrik, O.I. Interaction of DNA topoisomerase 1 with DNA intermediates and proteins of base excision repair (2009), Biochemistry (Moscow), 74, 1278-1284.
[Lee 2009] Lee, S.H.; Van, H.T.; Yang, S.H.; Lee, K.T.; Kwon, Y.; Cho, W.J. Molecular design, synthesis and docking study of benz[b]oxepines and 12-oxobenzo[c]phenanthridinones as topoisomerase 1 inhibitors (2009), Bioorg. Med. Chem. Lett., 19, 2444-2447.
[Annamalai 2009] Annamalai, T.; Dani, N.; Cheng, B.; Tse-Dinh, Y.C. Analysis of DNA relaxation and cleavage activities of recombinant Mycobacterium tuberculosis DNA topoisomerase I from a new expression and purification protocol (2009), BMC Biochem., 10, 18.
[You 2009] You, Q.D.; Li, Z.Y.; Huang, C.H.; Yang, Q.; Wang, X.J.; Guo, Q.L.; Chen, X.G.; He, X.G.; Li, T.K.; Chern, J.W. Discovery of a novel series of quinolone and naphthyridine derivatives as potential topoisomerase I inhibitors by scaffold modification (2009), J. Med. Chem., 52, 5649-5661.
[Fiorani 2009] Fiorani, P.; Tesauro, C.; Mancini, G.; Chillemi, G.; D'Annessa, I.; Graziani, G.; Tentori, L.; Muzi, A.; Desideri, A. Evidence of the crucial role of the linker domain on the catalytic activity of human topoisomerase I by experimental and simulative characterization of the Lys681Ala mutant (2009), Nucleic Acids Res., 37, 6849-6858.
[Thapa 2011] Thapa, U.; Thapa, P.; Karki, R.; Yun, M.; Choi, J.H.; Jahng, Y.; Lee, E.; Jeon, K.H.; Na, Y.; Ha, E.M.; Cho, W.J.; Kwon, Y.; Lee, E.S. Synthesis of 2,4-diaryl chromenopyridines and evaluation of their topoisomerase I and II inhibitory activity, cytotoxicity, and structure-activity relationship (2011), Eur. J. Med. Chem., 46, 3201-3209.
[Narula 2011] Narula, G.; Annamalai, T.; Aedo, S.; Cheng, B.; Sorokin, E.; Wong, A.; Tse-Dinh, Y.C. The strictly conserved Arg-321 residue in the active site of Escherichia coli topoisomerase I plays a critical role in DNA rejoining (2011), J. Biol. Chem., 286, 18673-18680.
[Zhang 2011] Zhang, Z.; Cheng, B.; Tse-Dinh, Y.C. Crystal structure of a covalent intermediate in DNA cleavage and rejoining by Escherichia coli DNA topoisomerase I (2011), Proc. Natl. Acad. Sci. USA, 108, 6939-6944.
[Xu 2011] Xu, X.; Leng, F. A rapid procedure to purify Escherichia coli DNA topoisomerase I (2011), Protein Expr. Purif., 77, 214-219.
[Terekhova 2013] Terekhova, K.; Marko, J.F.; Mondragon, A. Studies of bacterial topoisomerases I and III at the single-molecule level (2013), Biochem. Soc. Trans., 41, 571-575.
[Lu 2011] Lu, J.; Wang, W.; Tan, G.; Landry, A.P.; Yi, P.; Si, F.; Ren, Y.; Ding, H. Escherichia coli topoisomerase I is an iron and zinc binding protein (2011), Biometals, 24, 729-736.
[Cheng 2014] Cheng, Z.; Tan, G.; Wang, W.; Su, X.; Landry, A.P.; Lu, J.; Ding, H. Iron and zinc binding activity of Escherichia coli topoisomerase I homolog YrdD (2014), Biometals, 27, 229-236.
[Arno 2013] Arno, B.; Coletta, A.; Tesauro, C.; Zuccaro, L.; Fiorani, P.; Lentini, S.; Galloni, P.; Conte, V.; Floris, B.; Desideri, A. A small organic compound enhances the religation reaction of human topoisomerase I and identifies crucial elements for the religation mechanism (2013), Biosci. Rep., 33, e00025.
[Liu 2011b] Liu, I.F.; Sutherland, J.H.; Cheng, B.; Tse-Dinh, Y.C. Topoisomerase I function during Escherichia coli response to antibiotics and stress enhances cell killing from stabilization of its cleavage complex (2011), J. Antimicrob. Chemother., 66, 1518-1524.
[Terekhova 2012] Terekhova, K.; Gunn, K.H.; Marko, J.F.; Mondragon, A. Bacterial topoisomerase I and topoisomerase III relax supercoiled DNA via distinct pathways (2012), Nucleic Acids Res., 40, 10432-10440.
[Narula 2012] Narula, G.; Tse-Dinh, Y.C. Residues of E. coli topoisomerase I conserved for interaction with a specific cytosine base to facilitate DNA cleavage (2012), Nucleic Acids Res., 40, 9233-9243.
[Cortopassi 2014] Cortopassi, W.A.; Penna-Coutinho, J.; Aguiar, A.C.; Pimentel, A.S.; Buarque, C.D.; Costa, P.R.; Alves, B.R.; Franca, T.C.; Krettli, A.U. Theoretical and experimental studies of new modified isoflavonoids as potential inhibitors of topoisomerase I from Plasmodium falciparum (2014), PLoS ONE, 9, e91191.
[Proszek 2013] Proszek, J.; Roy, A.; Jakobsen, A.K.; Fr?hlich, R.; Knudsen, B.R.; Stougaard, M. Topoisomerase I as a biomarker: detection of activity at the single molecule level (2013), Sensors, 14, 1195-1207.
[Puc 2015] Puc, J.; Kozbial, P.; Li, W.; Tan, Y.; Liu, Z.; Suter, T.; Ohgi, K.A.; Zhang, J.; Aggarwal, A.K.; Rosenfeld, M.G. Ligand-dependent enhancer activation regulated by topoisomerase-I activity (2015), Cell, 160, 367-380 .
[Ang 2016] Ang, R.; Teoh, L.; Chan, M.; Miswan, N.; Khoo, B. Comparing the expression of human DNA topoisomerase I in KM71H and X33 strains of Pichia pastoris (2016), Electron. J. Biotechnol., 21, 9-17 .
[Tiwari 2016] Tiwari, P.B.; Chapagain, P.P.; Banda, S.; Darici, Y.; Ueren, A.; Tse-Dinh, Y.C. Characterization of molecular interactions between Escherichia coli RNA polymerase and topoisomerase I by molecular simulations (2016), FEBS Lett., 590, 2844-2851 .
[Jensen 2016] Jensen, N.F.; Agama, K.; Roy, A.; Smith, D.H.; Pfister, T.D.; R?mer, M.U.; Zhang, H.L.; Doroshow, J.H.; Knudsen, B.R.; Stenvang, J.; Bruenner, N.; Pommier, Y. Characterization of DNA topoisomerase I in three SN-38 resistant human colon cancer cell lines reveals a new pair of resistance-associated mutations (2016), J. Exp. Clin. Cancer Res., 35, 56 .
[Ranjan 2017] Ranjan, N.; Story, S.; Fulcrand, G.; Leng, F.; Ahmad, M.; King, A.; Sur, S.; Wang, W.; Tse-Dinh, Y.C.; Arya, D.P. Selective inhibition of Escherichia coli RNA and DNA topoisomerase I by Hoechst 33258 derived mono- and bisbenzimidazoles (2017), J. Med. Chem., 60, 4904-4922 .
[D'Alfonso 2016] D'Alfonso, A.; Di Felice, F.; Carlini, V.; Wright, C.M.; Hertz, M.I.; Bjornsti, M.A.; Camilloni, G. Molecular mechanism of DNA topoisomerase I-dependent rDNA silencing Sir2p recruitment at ribosomal genes (2016), J. Mol. Biol., 428, 4905-4916 .
[Xin 2017] Xin, L.T.; Liu, L.; Shao, C.L.; Yu, R.L.; Chen, F.L.; Yue, S.J.; Wang, M.; Guo, Z.L.; Fan, Y.C.; Guan, H.S.; Wang, C.Y. Discovery of DNA topoisomerase I inhibitors with low-cytotoxicity based on virtual screening from natural products (2017), Mar. Drugs, 15, pii: E217 .
[Chan 2018] Chan, M.K.; Lim, S.K.; Miswan, N.; Chew, A.L.; Noordin, R.; Khoo, B.Y. Expression of stable and active human DNA topoisomerase I in Pichia pastoris (2018), Protein Expr. Purif., 141, 52-62 .
[Manzo 2018] Manzo, S.G.; Hartono, S.R.; Sanz, L.A.; Marinello, J.; De Biasi, S.; Cossarizza, A.; Capranico, G.; Chedin, F. DNA topoisomerase I differentially modulates R-loops across the human genome (2018), Genome Biol., 19, 100 .